Reaction: Octanoylated lipoyl protein + H2O <-> Octanol + Protein (SABIO-RK)

Enterococcus faecalis:
  Octanoylated lipoyl protein + H2O => Octanol + Protein; recombinant; pH 7, 37 °C; Km(Octanoylated lipoyl protein) 8e-05 M, Vmax 1.117e-12 mol/s, concentration(Octanoylated lipoyl protein) 2e-06 to 3e-06 M